RB1CC1 (RB1-inducible coiled-coil 1)
Signalling relations curated in SPIKE. Organism: Homo sapiens.

- Member of: ULK complex (complex)
- Upstream: ULK1 activates (+) RB1CC1 by phosphorylation [Jung 2009, PMID 19225151]
- Upstream: ATG13 activates (+) RB1CC1 by physical interaction [Hosokawa 2009, PMID 19211835] [Jung 2009, PMID 19225151]
- Upstream: ATF2 regulates (effect not stated) RB1CC1 by transcription regulation [Temple 2005, PMID 15618023]
- Downstream: RB1CC1 activates (+) ULK1 by indirect [Hara 2009, PMID 18981720] [Hara 2008, PMID 18443221] [Ganley 2009, PMID 19258318]
- Downstream: RB1CC1 activates (+) ULK2 by physical interaction [Chan 2009, PMID 18936157]
- Interacts with: CDK19 (Y2H) [PMID 17145710]; YLPM1 (IP) [PMID 20562859]; RPA2 (IP) [PMID 20562859]; RPA1 (IP) [PMID 20562859]; SAFB2 (IP) [PMID 20562859]; RBMX (IP) [PMID 20562859]; MAP1LC3C [PMID 20562859]; SMCR8 (IP) [PMID 20562859]; POLR1E (Y2H) [PMID 17145710]; SAFB (IP) [PMID 20562859]; ATG13 (IP) [PMID 20562859]; MOB4 (Y2H) [PMID 17145710, 17353931]; HSBP1 (IP) [PMID 20562859]; DBNL (Y2H) [PMID 17145710, 17353931]; ERCC6L (IP) [PMID 17353931]; ATG12 (Y2H) [PMID 17145710]; TSC22D1 (Y2H) [PMID 17145710]